Irbesartan
Homo sapiens, Comparative Toxicogenomics Database, MeSH D000077405

Irbesartan results in increased expression of protein:
- AGT (PMID 10082498)
- NPPA (PMID 12035877)
- REN (PMID 14639093)
- RET (PMID 16164579)

Irbesartan results in decreased activity of protein:
- ABCB11 (PMID 23956101)
- CA1 (PMID 11196069)
- CYP2C8 (PMID 15601807)

Irbesartan results in decreased expression of protein:
- IFNG, TNF (PMID 15210574)

Interactions in context:
- ACE2 gene polymorphism affects the susceptibility to Irbesartan (PMID 11593098)
- AGT gene polymorphism affects the susceptibility to Irbesartan (PMID 11910301)
- AGT gene SNP affects the susceptibility to Irbesartan (PMID 15614026)
- Irbesartan inhibits the reaction [AGT protein modified form results in increased susceptibility to Phenylephrine] (PMID 16794485)
- AGTR1 gene polymorphism affects the susceptibility to Irbesartan (PMID 11910301)
- Irbesartan binds to and results in decreased activity of AGTR1 protein (PMID 12022239)
- APOB gene SNP affects the susceptibility to Irbesartan (PMID 15453913, 15614026)
- BDKRB2 exon polymorphism affects the susceptibility to Irbesartan (PMID 12640257)
- Irbesartan inhibits the reaction [KRAS protein mutant form results in increased expression of CDKN1A protein] (PMID 33380422)
- CYP11B2 gene SNP results in increased susceptibility to Irbesartan (PMID 12022239)
- CYP2C9 gene polymorphism results in decreased susceptibility to Irbesartan (PMID 12359989)
- CYP2C9 protein results in increased metabolism of Irbesartan (PMID 12359989)
- EDN1 gene polymorphism affects the susceptibility to Irbesartan (PMID 15188945)
- ERAP1 gene polymorphism affects the susceptibility to Irbesartan (PMID 13678427)
- Irbesartan inhibits the reaction [SLC10A1 protein results in increased uptake of Dehydroepiandrosterone Sulfate] (PMID 34079822)
- Irbesartan inhibits the reaction [SLC10A1 protein results in increased uptake of Taurocholic Acid] (PMID 34079822)
- Irbesartan inhibits the reaction [SLC10A1 protein results in increased uptake of Taurolithocholic Acid] (PMID 34079822)
- Irbesartan inhibits the reaction [SLC10A6 protein results in increased uptake of Dehydroepiandrosterone Sulfate] (PMID 34079822)
- Irbesartan inhibits the reaction [SLC10A6 protein results in increased uptake of Taurolithocholic Acid] (PMID 34079822)
- TGFB1 gene SNP affects the susceptibility to Irbesartan (PMID 15049387)

Effects on cell and tissue processes:
- Irbesartan inhibits the reaction [KRAS protein mutant form results in increased beta-galactosidase activity], in Embryo, Mammalian, Fibroblasts (PMID 33380422)
- Irbesartan results in decreased cellular metabolic process, in Hep G2 Cells (PMID 36617552)
- Irbesartan results in decreased cellular metabolic process, in Hepatocytes, Cell Line, Tumor (PMID 36617552)
- Irbesartan results in decreased glomerular filtration, in Kidney (PMID 16105050)
- [Irbesartan co-treated with Hydrochlorothiazide] results in decreased regulation of blood pressure, in Cardiovascular System (PMID 17532722, 21091220)
- Irbesartan results in decreased regulation of blood pressure, in Cardiovascular System (PMID 10070170, 11196069, 12969165)
- Irbesartan promotes the reaction [Acetylcholine results in increased vasodilation], in Forearm, Blood Vessels (PMID 14725334)
- Irbesartan promotes the reaction [Nitroprusside results in increased vasodilation], in Forearm, Blood Vessels (PMID 14725334)
